23 reactions in ModelSEED biochemistry, ordered through shared intermediates.

1. D-Ribitol-5-phosphate:NAD+ 2-oxidoreductase (rxn01112): NAD + Ribitol 5-phosphate <=> NADH + H+ + D-Ribulose5-phosphate. EC 1.1.1.137; dG'0 6.9 +/- 0.5 kcal/mol (eQuilibrator)
2. D-Ribitol-5-phosphate:NADP+ 2-oxidoreductase (rxn01113): NADP + Ribitol 5-phosphate <=> NADPH + H+ + D-Ribulose5-phosphate. EC 1.1.1.137, 1.1.1.405; dG'0 6.9 +/- 0.5 kcal/mol (eQuilibrator)
3. CTP:D-ribitol-5-phosphate cytidylyltransferase (rxn02089): CTP + H+ + Ribitol 5-phosphate <=> PPi + CDP-ribitol. EC 2.7.7.40; dG'0 -3.0 +/- 0.5 kcal/mol (eQuilibrator)
4. unnamed reaction (rxn43813): CDP-ribitol + Glc-AATGal-PP-undecaprenol <=> CMP + H+ + (Rib-ol)-P-Glc-AATGal-PP-undecaprenol
5. unnamed reaction (rxn42190): UDP-GalNAc + (Rib-ol)-P-Glc-AATGal-PP-undecaprenol <=> UDP + H+ + GalNAc-(Rib-ol)-P-Glc-AATGal-PP-undecaprenol. dG'0 -3.6 +/- 0.5 kcal/mol (eQuilibrator)
6. unnamed reaction (rxn48437): GalNAc-(Rib-ol)-P-Glc-AATGal-PP-undecaprenol + UDP-GalNAc <=> UDP + H+ + GalNAc-GalNAc-(Rib-ol)-P-Glc-AATGal-PP-undecaprenol. dG'0 -2.1 +/- 0.5 kcal/mol (eQuilibrator)
7. unnamed reaction (rxn44837): CDPcholine + GalNAc-GalNAc-(Rib-ol)-P-Glc-AATGal-PP-undecaprenol <=> CMP + H+ + (Chol-P-GalNAc)-GalNAc-(Rib-ol)-P-Glc-AATGal-PP-undecaprenol
8. unnamed reaction (rxn42945): CDPcholine + (Chol-P-GalNAc)-GalNAc-(Rib-ol)-P-Glc-AATGal-PP-undecaprenol <=> CMP + H+ + (Chol-P-GalNAc)-(Chol-P-GalNAc)-(Rib-ol)-P-Glc-AATGal-PP-undecaprenol
9. unnamed reaction (rxn40792): (Chol-P-GalNAc)-(Chol-P-GalNAc)-(Rib-ol)-P-Glc-AATGal-PP-undecaprenol <=> 2 H+ + 2 Bactoprenyl diphosphate + CPD-19329
10. unnamed reaction (rxn42071): UDP-GalNAc + CPD-19329 <=> UDP + H+ + CPD-19337
11. unnamed reaction (rxn42269): CPD-19337 [inside] <=> CPD-19337 [outside]
12. unnamed reaction (rxn45718): 1-Phosphatidyl-2-O-D-Ala-Glycerol + CPD-19337 <=> L-1-PHOSPHATIDYL-GLYCEROL + CPD-19330
13. unnamed reaction (rxn42944): L-1-PHOSPHATIDYL-GLYCEROL + D-Ala-DltC <=> ACP + 1-Phosphatidyl-2-O-D-Ala-Glycerol. EC 2.3.1.M31
14. UDP-glucose-diacylglycerol glucosyltransferase (rxn17534): 1,2-Diacyl-sn-glycerol + UDP-GLUCOSE <=> UDP + H+ + CPD-168. EC 2.4.1.157
15. D-ribitol-5-phosphate:NAD(P)+ 2-oxidoreductase (rxn20778): Ribitol 5-phosphate + NAD-P-OR-NOP <=> H+ + D-Ribulose5-phosphate + NADH-P-OR-NOP. EC 1.1.1.137
16. unnamed reaction (rxn41394): UDP-glucose + 1,2-Diacyl-sn-glycerol <=> UDP + H+ + 1,2-Diacyl-3-O-(alpha-D-glucopyranosyl)-sn-glycerol. EC 2.4.1.337
17. unnamed reaction (rxn43553): 1,2-Diacyl-3-O-(alpha-D-glucopyranosyl)-sn-glycerol + CPD-19330 <=> H+ + Bactoprenyl diphosphate + Type-IV-LTA
18. unnamed reaction (rxn45720): UDP-glucose + 2-acetamido-4-amino-2,4,6-trideoxy-alpha-D-galactosyl-diphospho-ditrans,octacis-undecaprenol <=> UDP + H+ + Glc-AATGal-PP-undecaprenol. dG'0 -1.5 +/- 0.6 kcal/mol (eQuilibrator)
19. unnamed reaction (rxn47312): ATP + D-Alanine + ACP <=> PPi + AMP + D-Ala-DltC. EC 6.2.1.54
20. unnamed reaction (rxn48239): ADP + H+ => ATP + Choline. EC 2.7.1.32
21. ATP:choline phosphotransferase (rxn00751): ATP + Choline <=> ADP + H+ + Phosphocholine. EC 2.7.1.32; dG'0 -4.2 +/- 0.1 kcal/mol (eQuilibrator)
22. CTP:choline-phosphate cytidylyltransferase (rxn01380): CTP + H+ + Phosphocholine <=> PPi + CDPcholine. EC 2.7.7.15; dG'0 1.0 +/- 0.0 kcal/mol (openTECR)
23. choline transport via diffusion (extracellular to periplasm) (rxn08214): Choline [inside] <=> Choline [outside]

These steps belong to the MetaCyc pathway type IV lipoteichoic acid biosynthesis (S. pneumoniae).
Classes: Teichoic Acid Biosynthesis; Cell Wall Biosynthesis; Cell Structure Biosynthesis